L-tyrosine biosynthesis II

Organism: Arabidopsis thaliana
Source: AraCyc PMN 17

Identifier: PWY-3461
Pathway class: L-tyrosine Biosynthesis
Part of: superpathway of L-phenylalanine and L-tyrosine biosynthesis
References: PMID 12354106, 3985619, 4379953, 15171683, 2590341

Summary:
Supporting evidence for this pathway in Arabidopsis thaliana col: This pathway is on the list of Common Viridiplantae Pathways (CVP) generated for the COMET project, which includes pathways that are thought to be present in all or most Viridiplantae species including algae. All UPP pathways are automatically imported into databases regardless of Pathologic predictions. Summary from MetaCyc: General Background The three aromatic amino acids, L-tryptophan, L-tyrosine, and L-phenylalanine, derived from the common precursor chorismate, are constituents of proteins, and precursors of many plant secondary metabolites. Two steps are required for conversion of prephenate to L-tyrosine: a dehydrogenation/decarboxylation and a transamination. Two possible routes for this conversion are known. In the route described in L-tyrosine biosynthesis I the decarboxylation occurs first, resulting in the intermediate 3-(4-hydroxyphenyl)pyruvate, followed by a transamination to L-tyrosine. In the second route, described here, transamination occurs first, resulting in formation of L-arogenate, which is subsequently decarboxylated to L-tyrosine. While the first route has been confirmed in many microorganisms, including E.coli and yeast, some other bacteria, including cyanobacteria, as well as many plants, employ the arogenate route [PMID 4206476, 3298985]. The two routes have been reported to co-exist in many microorganisms. In addition, the 3-(4-hydroxyphenyl)pyruvate route cannot be completely ruled out for plants based on these facts: 1) early studies detected prephenate dehydrogenase activity in mung bean shoots [PMID 4379953], 2) the Arabidopsis arogenate dehydrogenase TyrAAT2 presents a weak prephenate dehydrogenase activity [PMID 12354106], even though the high Km for prephenate and low specific activity of prephenate dehydrogenase reaction indicates the reaction is unlikely physiologically significant. Two types of arogenate dehydrogenase are known, that utilze either NADP+ or NAD+. These two types are described by the pathways L-tyrosine biosynthesis II and L-tyrosine biosynthesis III, respectively. About This Pathway The two key reactions in this pathway are catalyzed by the enzymes prephenate aminotransferase and arogenate dehydrogenase, respectively. Arogenate is the branch-point and the immediate precursor for the synthesis of both tyrosine and phenylalanine. Arogenate dehydrogenase is the key enzyme channeling arogenate towards tyrosine synthesis. Its activity is strongly feedback inhibited by tyrosine. The Arabidopsis arogenate dehydrogenase [PMID 12354106], as well as the enzyme from the cyanobacterium Synechocystis sp. PCC 6803 [PMID 15171683], are strictly NADP-dependent (see L-tyrosine biosynthesis II). The enzymes from maize and the actinobacterium Actinoplanes missouriensis [PMID 2590341] are strictly NAD-dependent.

Reaction steps:
1. chorismate <=> prephenate (EC 5.4.99.5; CHORISMATEMUT-RXN)
   enzyme: chorismate mutase, encoded by AT5G10870; evidence: PMID 8953244, 10564818. Note: Three genes encoding chorismate mutase exist in Arabidopsis. AtCM1 and CM-3 are the plastidic isoforms, and AtCM2 the cytosolic isoform. The three genes are expressed in different tissues. In addition, AtCM1 is elicitor- and pathogen induced. Enzymatic activities of the three isoforms were demonstrated by complementing an E.coli and a yeast chorismate mutase-deficient strain. The enzymatic activities of AtCM1 and CM-3 are inhibited by phenylalanine and tyrosine, whereas the enzymatic activity of AtCM2 is not affected. Whilst the role of AtCM1 and CM-3 in tyrosine and phenylalanine biosynthesis is sound, the physiological role of AtCM2 is not clear.
   enzyme: chorismate mutase, encoded by AT3G29200; activated by L-tryptophan (allosteric); inhibited by L-phenylalanine (allosteric), L-tyrosine (allosteric); evidence: PMID 8953244, 10564818. Note: Three genes encoding chorismate mutase exist in Arabidopsis. AtCM1 and CM-3 are the plastidic isoforms, and AtCM2 the cytosolic isoform. The three genes are expressed in different tissues. In addition, AtCM1 is elicitor- and pathogen induced. Enzymatic activities of the three isoforms were demonstrated by complementing an E.coli and a yeast chorismate mutase-deficient strain. The enzymatic activities of AtCM1 and CM-3 are inhibited by phenylalanine and tyrosine, whereas the enzymatic activity of AtCM2 is not affected. Whilst the role of AtCM1 and CM-3 in tyrosine and phenylalanine biosynthesis is sound, the physiological role of AtCM2 is not clear.
   enzyme: chorismate mutase, encoded by AT1G69370; activated by L-tryptophan (allosteric); inhibited by L-phenylalanine (allosteric), L-tyrosine (allosteric); evidence: PMID 10564818, 8953244. Note: Three genes encoding chorismate mutase exist in Arabidopsis. AtCM1 and CM-3 are the plastidic isoforms, and AtCM2 the cytosolic isoform. The three genes are expressed in different tissues. In addition, AtCM1 is elicitor- and pathogen induced. Enzymatic activities of the three isoforms were demonstrated by complementing an E.coli and a yeast chorismate mutase-deficient strain. The enzymatic activities of AtCM1 and CM-3 are inhibited by phenylalanine and tyrosine, whereas the enzymatic activity of AtCM2 is not affected. Whilst the role of AtCM1 and CM-3 in tyrosine and phenylalanine biosynthesis is sound, the physiological role of AtCM2 is not clea
2. prephenate + L-aspartate <=> L-arogenate + oxaloacetate (EC 2.6.1.78; PREPHENATE-ASP-TRANSAMINE-RXN)
   enzyme: Bifunctional aspartate aminotransferase and glutamate/aspartate-prephenate aminotransferase, encoded by AT2G22250; located in plastid
3. prephenate + L-glutamate <=> L-arogenate + 2-oxoglutarate (EC 2.6.1.79; PREPHENATE-TRANSAMINE-RXN)
   enzyme: prephenate aminotransferase, encoded by AT2G22250; located in plastid
   follows step 1
4. L-arogenate + NADP+ => L-tyrosine + CO2 + NADPH (EC 1.3.1.78; RXN-5682)
   enzyme: arogenate dehydrogenase, encoded by AT5G34930; inhibited by L-tyrosine (competitive), NADPH (competitive); evidence: PMID 12354106. Note: There are two arogenate dehydrogenases in Arabidopsis, TyrAAT1 and TyrAAT2. TyrAAT1 has unusual structure in that there are two highly similar domains in a single polypeptide chain. Both domains possess arogenate dehydrogenase activity. As a result, TyrAAT1 has a catalytic efficiency (Kcat/Km) four times higher than that of TyrAAT2. TyrAAT2 also has weak prephenate dehydrogenase activity, whereas TyrAAT1 does not. Both enzymes are strictly NADP-dependent. Both are strongly feedback inhibited by tyrosine. TyrAAT1 is a monomer, whereas TyrAAT2 is a oligomer with a molecular mass greater than 600 kDa.
   follows step 2

Genes (6): CM2, CM1, CM3, AAT, AT5G34930, AT1G15710
